methoxyacetic acid
Rattus norvegicus, Comparative Toxicogenomics Database, MeSH C013598

Methoxyacetic acid results in decreased expression of mRNA:
- Adarb1, Ankrd37, Atpaf1, Ccdc174, Ccz1, Coch, Csnk2a2, Cyp7b1, Dcaf11, Ddx31, Dtx4, Ebpl, Eci1, Ell, Emc6, Endod1, Ces1c, Esyt2, Fastkd3, Fdx1, Gdf10, Gosr1, Grpr, Grwd1, Hacd1, Ino80c, Kctd14, Lysmd2, Marchf11, Mogat1, Mrm3, Mrpl19, Mthfd2l, Mtrr, Nrf1, Pde11a, Pde5a, Pdhx, Pitx2, Prmt3, Prorsd1, Pwp2, Qrsl1, Rabgef1, Rabl3, Rbm12, Rims2, Rpia, Rwdd2b, Slc25a37, Slc30a7, Stard4, Taf1d, Tbrg4, Tlcd1, Tmed5, Tmem69, Tyms, Tyw5, Ubiad1, Utp18, Wdr43, Xkr5, Zfp276, ZFP553, Zfp819 (PMID 20864626)
- Plk1 (PMID 9681501)

Methoxyacetic acid affects the expression of mRNA:
- Amhr2, Bckdk, C1qtnf2, Camk1g, Camkk1, Ccne1, Cd81, Cdc25b, Cdk12, Cdk18, Cdk5, Csnk2a2, Cth, Dapk3, Dusp14, Dyrk2, Dyrk3, Ercc3, G6pc1, Ggt5, Grm4, Gstt1, Hipk3, Hus1, Irak3, Lck, Map4k3, Mapk12, Mapkapk3, Mgst1, Mknk1, Mtmr4, Nek3, Nrbp2, Pak4, Pdk2, Pnkp, Prkaa1, Prkch, Ptpn2, Ptpn21, Ptpn6, Ripk1, Ripk3, Rnasel, Rps6kb1, Ryk, Stat5a, Stk10, Stk3, Stk38l, Stk39, Tec, Tesk1, Txnrd3 (PMID 20864626)
- Ctsl (PMID 8375577)
- Pias2 (PMID 12799075)

Methoxyacetic acid results in increased expression of mRNA:
- Aldh9a1, Sh2b2, Arrb2, C2cd5, Cdc25b, Cdh1, Ddhd1, Fbln2, Fbrs, Fcsk, Fhl1, Filip1l, Heca, Hspb1, Hspb6, Id3, Ikbkb, Il10rb, Il4r, Kidins220, Mapk15, Mutyh, Oxsr1, Pgr, Ptgfrn, Qars1, Rab3ip, Rhebl1, Rnf166, Sharpin, Slc17a5, Slc8b1, Snx3, Sqstm1, Stim1, Tbc1d8b, Tnfrsf19, Tnks2, Tpra1, Usp11 (PMID 20864626)
- 2700097O09Rikl, Dexi, H1f0, Lrp12, Rbm38, Slc38a2 (PMID 18199887)
- Ccl2, Il1a, Il6 (PMID 28238932)
- Clu (PMID 9314588)
- Esr2 (PMID 14662790)
- Ndrg2 (PMID 19471968)
- Prdx2 (PMID 9681501)
- Shbg (PMID 12606434)

Methoxyacetic acid results in increased expression of protein:
- Akap11, Mylk, Prkcg, Prkcz, Prkd1 (PMID 11794376)
- Ar (PMID 12606434)
- Clu (PMID 9314588)
- Fabp9 (PMID 10969735)
- Ndrg2 (PMID 19471968)

Methoxyacetic acid affects the expression of protein:
- Bak1, Bax, Bcl2l2 (PMID 10809232)
- Src (PMID 11794376)

Methoxyacetic acid results in increased activity of protein:
- Casp3, Casp9 (PMID 12220648)

Methoxyacetic acid results in decreased activity of protein:
- Crat, Ldhc (PMID 4035690)

Methoxyacetic acid affects the secretion of protein:
- Fshb, Lhb (PMID 1898883)

Methoxyacetic acid results in increased acetylation of protein:
- H3f4, H4C16 (PMID 18199887)

Methoxyacetic acid results in increased phosphorylation of protein:
- Hsp90b1 (PMID 11794376)

Methoxyacetic acid results in increased secretion of protein:
- Inha (PMID 1898883)

Interactions in context:
- methoxyacetic acid results in increased expression of and results in increased secretion of CLU protein (PMID 14656996)
- Nifedipine inhibits the reaction [methoxyacetic acid results in increased expression of and results in increased secretion of CLU protein] (PMID 14656996)
- omega-Conotoxin GVIA inhibits the reaction [methoxyacetic acid results in increased expression of and results in increased secretion of CLU protein] (PMID 14656996)
- methoxyacetic acid results in increased expression of and results in increased activity of ESR2 protein (PMID 14662790)
- methoxyacetic acid results in decreased phosphorylation of and results in decreased expression of RBL1 protein (PMID 11313878)

Effects on cell and tissue processes:
- Acetylcysteine inhibits the reaction [methoxyacetic acid results in increased apoptotic process], in Germ Cells (PMID 12220648)
- methoxyacetic acid results in increased apoptotic process, in Germ Cells (PMID 12220648)
- methoxyacetic acid results in increased DNA catabolic process, in Germ Cells (PMID 12220648)
- methoxyacetic acid results in increased negative regulation of immune response (PMID 1526376)
- methoxyacetic acid results in increased positive regulation of apoptotic process, in Testis (PMID 28238932)
- methoxyacetic acid results in increased positive regulation of apoptotic process, in Testis, Spermatocytes (PMID 38565259)
